Enalapril
Mus musculus, Comparative Toxicogenomics Database, MeSH D004656

Enalapril results in decreased expression of mRNA:
- Ccn2, Il1b, Itga2, Mmp3, Ptgs1, Selp, Serpinb2, Vwf (PMID 25037058)
- Vcam1 (PMID 17347482)

Enalapril results in increased expression of protein:
- Adipoq, ADIPOR, Prkaa1 (PMID 25037058)
- Nos3, Sod1 (PMID 20720404)
- REN (PMID 19536436)

Enalapril results in decreased expression of protein:
- Ccl2, Cyba, Nos2, Ptgs2, Sod2, Tnf (PMID 20720404)

Enalapril results in decreased expression of protein modified form:
- Icam1, Vcam1 (PMID 17347482)
- Agt (PMID 18300870)

Enalapril results in increased expression of mRNA:
- Col3a1, Thbs4 (PMID 25037058)
- REN (PMID 19536436)

Enalapril results in decreased susceptibility to protein modified form:
- Agt (PMID 12003776)

Enalapril results in increased secretion of protein:
- REN (PMID 19109587)

Enalapril affects the expression of:
- Vcam1 (PMID 19939336)

Interactions in context:
- Enalapril inhibits the reaction [Dexamethasone results in increased expression of ACE protein] (PMID 30940551)
- Enalapril inhibits the reaction [diisononyl phthalate promotes the reaction [Dexamethasone results in increased expression of ACE protein]] (PMID 30940551)
- Enalapril inhibits the reaction [Formaldehyde results in increased expression of ACE protein] (PMID 36706861)
- Enalapril inhibits the reaction [Dexamethasone results in increased expression of AGTR1 protein] (PMID 30940551)
- Enalapril inhibits the reaction [diisononyl phthalate promotes the reaction [Dexamethasone results in increased expression of AGTR1 protein]] (PMID 30940551)
- Enalapril inhibits the reaction [Formaldehyde results in increased expression of AGTR1 protein] (PMID 36706861)
- Enalapril inhibits the reaction [APOE gene mutant form results in decreased abundance of Antioxidants] (PMID 25037058)
- Enalapril inhibits the reaction [APOE gene mutant form results in increased abundance of Cholesterol] (PMID 25037058)
- [paricalcitol co-treated with Enalapril] results in decreased expression of CCL2 protein (PMID 20720404)
- Enalapril inhibits the reaction [Bleomycin results in increased expression of COL1A1 mRNA] (PMID 12003776)
- [paricalcitol co-treated with Enalapril] results in decreased expression of CYBA protein (PMID 20720404)
- [Enalapril co-treated with paricalcitol] results in decreased expression of ENG mRNA (PMID 25037058)
- GJA5 affects the reaction [Enalapril results in increased secretion of REN protein] (PMID 19109587)
- GJC1 affects the reaction [Enalapril results in increased secretion of REN protein] (PMID 19109587)
- Enalapril inhibits the reaction [endotoxin, Escherichia coli results in increased secretion of HMGB1 protein] (PMID 19114890)
- [Enalapril co-treated with paricalcitol] results in decreased expression of ICAM1 mRNA (PMID 25037058)
- Enalapril inhibits the reaction [endotoxin, Escherichia coli results in increased secretion of IL6 protein] (PMID 19114890)
- LEP protein results in increased susceptibility to Enalapril (PMID 20614101)
- Enalapril inhibits the reaction [endotoxin, Escherichia coli results in increased degradation of and results in increased phosphorylation of NFKBIA protein] (PMID 19114890)
- [paricalcitol co-treated with Enalapril] results in decreased expression of NOS2 protein (PMID 20720404)
- Enalapril inhibits the reaction [Dexamethasone results in decreased expression of NOS3 protein] (PMID 30940551)
- Enalapril inhibits the reaction [diisononyl phthalate promotes the reaction [Dexamethasone results in decreased expression of NOS3 protein]] (PMID 30940551)
- [paricalcitol co-treated with Enalapril] results in increased expression of NOS3 protein (PMID 20720404)
- [Enalapril co-treated with Glucose] binds to PPARA protein (PMID 18812576)
- Enalapril inhibits the reaction [Glucose inhibits the reaction [Palmitoyl Coenzyme A analog binds to PPARA protein]] (PMID 18812576)
- [paricalcitol co-treated with Enalapril] results in decreased expression of PTGS2 protein (PMID 20720404)
- REN enhancer mutant form results in decreased susceptibility to [Sodium Chloride deficiency co-treated with Enalapril] (PMID 17846348)
- [Sodium Chloride deficiency co-treated with Enalapril] results in increased expression of REN mRNA (PMID 17846348)
- Sodium inhibits the reaction [Enalapril results in increased expression of REN mRNA] (PMID 19536436)
- Sodium inhibits the reaction [Enalapril results in increased expression of REN protein] (PMID 19536436)
- Sodium inhibits the reaction [Enalapril results in increased secretion of REN protein] (PMID 19536436)
- [Enalapril co-treated with paricalcitol] results in decreased expression of SELL mRNA (PMID 25037058)
- Enalapril inhibits the reaction [SLC22A7 protein results in increased uptake of Glutarates] (PMID 12065749)
- Enalapril inhibits the reaction [SLC22A8 protein results in increased uptake of p-Aminohippuric Acid] (PMID 15100168)
- [paricalcitol co-treated with Enalapril] results in increased expression of SOD1 protein (PMID 20720404)
- [paricalcitol co-treated with Enalapril] results in decreased expression of SOD2 protein (PMID 20720404)
- [Enalapril co-treated with paricalcitol] results in decreased expression of SPP1 mRNA (PMID 25037058)
- Enalapril inhibits the reaction [Bleomycin results in increased expression of TNF mRNA] (PMID 12003776)
- Enalapril inhibits the reaction [endotoxin, Escherichia coli results in increased secretion of TNF protein] (PMID 19114890)
- [paricalcitol co-treated with Enalapril] results in decreased expression of TNF protein (PMID 20720404)

Effects on cell and tissue processes:
- Enalapril inhibits the reaction [Formaldehyde affects cell volume homeostasis], in Myocardium, Myocytes, Cardiac (PMID 36706861)
- Enalapril inhibits the reaction [Formaldehyde affects cell volume homeostasis], in Aorta, Myocytes, Smooth Muscle (PMID 36706861)
- Enalapril affects cholesterol homeostasis, in Heart (PMID 25037058)
- [Enalapril affects cholesterol homeostasis] which results in decreased abundance of Cholesterol, in Heart (PMID 25037058)
- Enalapril inhibits the reaction [Dexamethasone results in increased positive regulation of blood pressure], in Tail (PMID 30940551)
- Enalapril inhibits the reaction [diisononyl phthalate promotes the reaction [Dexamethasone results in increased positive regulation of blood pressure]], in Tail (PMID 30940551)
- Enalapril inhibits the reaction [[Dexamethasone co-treated with diisononyl phthalate] results in increased positive regulation of heart rate], in Tail (PMID 30940551)
- Enalapril results in increased positive regulation of response to oxidative stress, in Heart (PMID 25037058)
- [Enalapril results in increased positive regulation of response to oxidative stress] which results in increased abundance of Antioxidants, in Heart (PMID 25037058)
- Enalapril results in decreased regulation of blood pressure, in Cardiovascular System (PMID 8028230)
